ModelSEED biochemistry: compounds

3'-glycyladenylyl group (cpd41026): formula C12H16N6O7PR, charge 0; SMILES *P(=O)([O-])OC[C@H]1O[C@@H](n2cnc3c(N)ncnc32)[C@H](O)[C@@H]1OC(=O)C[NH3+]; ChEBI 78522
3'-(L-histidyl)adenylyl group (cpd41027): formula C16H19N8O7PR, charge -1; SMILES *P(=O)([O-])OC[C@H]1O[C@@H](n2cnc3c(N)ncnc32)[C@H](O)[C@@H]1OC(=O)[C@@H](N)Cc1c[nH]cn1; synonyms 3'-(L-histidinyl)adenylyl(1-) group; L-histidinyl-tRNA(His)(1-); ChEBI 78527
3'-(L-isoleucyl)adenylyl group (cpd41028): formula C16H24N6O7PR, charge 0; SMILES *P(=O)([O-])OC[C@H]1O[C@@H](n2cnc3c(N)ncnc32)[C@H](O)[C@@H]1OC(=O)[C@@H]([NH3+])[C@@H](C)CC; ChEBI 78528
3'-(L-lysyl)adenylyl group (cpd41029): formula C16H26N7O7PR, charge 1; SMILES *P(=O)([O-])OC[C@H]1O[C@@H](n2cnc3c(N)ncnc32)[C@H](O)[C@@H]1OC(=O)[C@@H]([NH3+])CCCC[NH3+]; ChEBI 78529
3'-(L-methionyl)adenylyl group (cpd41030): formula C15H22N6O7PRS, charge 0; SMILES *P(=O)([O-])OC[C@H]1O[C@@H](n2cnc3c(N)ncnc32)[C@H](O)[C@@H]1OC(=O)[C@@H]([NH3+])CCSC; ChEBI 78530
3'-(L-phenylalanyl)adenylyl group (cpd41031): formula C19H21N6O7PR, charge -1; SMILES *P(=O)([O-])OC[C@H]1O[C@@H](n2cnc3c(N)ncnc32)[C@H](O)[C@@H]1OC(=O)[C@@H](N)Cc1ccccc1; ChEBI 78531
3'-(L-prolyl)adenylyl group (cpd41032): formula C15H19RN6O7P-, charge -1; SMILES *P(=O)([O-])OC[C@H]1O[C@@H](n2cnc3c(N)ncnc32)[C@H](O)[C@@H]1OC(=O)[C@@H]1CCCN1; ChEBI 78532
3'-(L-seryl)adenylyl group (cpd41033): formula C13H17N6O8PR, charge -1; SMILES *P(=O)([O-])OC[C@H]1O[C@@H](n2cnc3c(N)ncnc32)[C@H](O)[C@@H]1OC(=O)[C@@H](N)CO; ChEBI 78533
3'-(L-threonyl)adenylyl group (cpd41034): formula C14H19N6O8PR, charge -1; SMILES *P(=O)([O-])OC[C@H]1O[C@@H](n2cnc3c(N)ncnc32)[C@H](O)[C@@H]1OC(=O)[C@@H](N)[C@@H](C)O; ChEBI 78534
3'-(L-tryptophyl)adenylyl group (cpd41035): formula C21H22N7O7PR, charge -1; SMILES *P(=O)([O-])OC[C@H]1O[C@@H](n2cnc3c(N)ncnc32)[C@H](O)[C@@H]1OC(=O)[C@@H](N)Cc1c[nH]c2ccccc12; ChEBI 78535
3'-(L-tyrosyl)adenylyl group (cpd41036): formula C19H22N6O8PR, charge 0; SMILES *P(=O)([O-])OC[C@H]1O[C@@H](n2cnc3c(N)ncnc32)[C@H](O)[C@@H]1OC(=O)[C@@H]([NH3+])Cc1ccc(O)cc1; ChEBI 78536
3'-(L-valyl)adenylyl group (cpd41037): formula C15H22N6O7PR, charge 0; SMILES *P(=O)([O-])OC[C@H]1O[C@@H](n2cnc3c(N)ncnc32)[C@H](O)[C@@H]1OC(=O)[C@@H]([NH3+])C(C)C; ChEBI 78537
3'-(O-phosphonato-L-seryl)adenylyl group (cpd41038): formula C13H17N6O11P2R, charge -2; SMILES *P(=O)([O-])OC[C@H]1O[C@@H](n2cnc3c(N)ncnc32)[C@H](O)[C@@H]1OC(=O)[C@@H]([NH3+])COP(=O)([O-])[O-]; ChEBI 78551
3'-(L-pyrrolysyl)adenylyl group (cpd41039): formula C22H32N8O8PR, charge 0; SMILES *P(=O)([O-])OC[C@H]1O[C@@H](n2cnc3c(N)ncnc32)[C@H](O)[C@@H]1OC(=O)[C@@H]([NH3+])CCCCNC(=O)[C@@H]1N=CC[C@H]1C; synonyms L-pyrrolysine-tRNA(Pyl); ChEBI 78556
a neolactoside IV(3)-beta-[Gal-beta-(1->3)-GlcNAc]-nLc4Cer(d18:1(4E)) (cpd41040): formula C59H102N3O33R, charge 0; SMILES *C(=O)N[C@@H](CO[C@@H]1O[C@H](CO)[C@@H](O[C@@H]2O[C@H](CO)[C@H](O)[C@H](O[C@@H]3O[C@H](CO)[C@@H](O[C@@H]4O[C@H](CO)[C@H](O)[C@H](O[C@@H]5O[C@H](CO)[C@@H](O)[C@H](O[C@@H]6O[C@H](CO)[C@H](O)[C@H](O)[C@H]6O)[C@H]5NC(C)=O)[C@H]4O)[C@H](O)[C@H]3NC(C)=O)[C@H]2O)[C@H](O)[C@H]1O)[C@H](O)/C=C/CCCCCCCCCCCCC; synonyms beta-D-Galp-(1->3)-beta-D-GlcpNAc-(1->3)-beta-D-Galp-(1->4)-beta-D-GlcpNAc-(1->3)- beta-D-Galp-(1->4)-beta-D-Glcp-(1<->1')-Cer; beta-D-galactosyl-(1->3)-N-acetyl-beta-D-glucosaminyl-(1->3)-beta-D-galactosyl-(1->4)-N-acetyl-beta-D-glucosaminyl-(1->3)- beta-D-galactosyl-(1->4)-beta-D-glucosyl-(1<->1')-ceramide; beta-D-galactosyl-(1->3)-N-acetyl-beta-D-glucosaminyl-(1->3)-beta-D-galactosyl-(1->4)-N-acetyl-beta-D-glucosaminyl-(1->3)-beta-D-galactosyl-(1->4)-beta-D-glucosyl-(1<->1')-N-acylsphingosine; ChEBI 78565; reaction: N-ACETYL-D-GLUCOSAMINYL-13-BETA-D-GALAC + UDP-D-galactopyranose <=> UDP + H+ + a neolactoside IV(3)-beta-[Gal-beta-(1->3)-GlcNAc]-nLc4Cer(d18:1(4E)) (rxn51461)
1-O-(1Z)-alkenyl-2-acetyl-sn-glycero-3-phosphocholine (cpd41041): formula C12H23NO7PR, charge 0; SMILES */C=C\OC[C@H](COP(=O)([O-])OCC[N+](C)(C)C)OC(C)=O; synonyms 1-O-(1Z)-alkenyl-2-acetyl-sn-phosphatidylcholine; ChEBI 78566; reaction: Acetyl-CoA + 1-Alkenylglycerophosphocholine <=> CoA + 1-O-(1Z)-alkenyl-2-acetyl-sn-glycero-3-phosphocholine (rxn50708)
a ganglioside GD1alpha (d18:1(4E)) (cpd41043): formula C67H111N4O39R, charge -2; SMILES *C(=O)N[C@@H](CO[C@@H]1O[C@H](CO)[C@@H](O[C@@H]2O[C@H](CO)[C@H](O[C@@H]3O[C@H](CO[C@]4(C(=O)[O-])C[C@H](O)[C@@H](NC(C)=O)[C@H]([C@H](O)[C@H](O)CO)O4)[C@H](O)[C@H](O[C@@H]4O[C@H](CO)[C@H](O)[C@H](O[C@]5(C(=O)[O-])C[C@H](O)[C@@H](NC(C)=O)[C@H]([C@H](O)[C@H](O)CO)O5)[C@H]4O)[C@H]3NC(C)=O)[C@H](O)[C@H]2O)[C@H](O)[C@H]1O)[C@H](O)/C=C/CCCCCCCCCCCCC; synonyms a ganglioside-GD1alpha; alpha-N-acetylneuraminosyl-(2->3)-beta-D-galactosyl-(1->3)-[alpha-N-acetylneuraminosyl-(2->6)]-N-acetyl-beta-D-galactosaminyl-(1->4)-beta-D-galactosyl-(1->4)-beta-D-glucosyl-(1<->1')-ceramide(2-); alpha-N-acetylneuraminosyl-(2->3)-beta-D-galactosyl-(1->3)-alpha-N-acetylneuraminosyl-(2->6)-N-acetyl-beta-D-galactosaminyl-(1->4)- beta-D-galactosyl-(1->4)-beta-D-glucosyl-(1<->1')-N-acylsphingosine(2-); ganglioside GD1alpha(2-); MetaCyc Ganglioside-GD1alpha; ChEBI 78569; reaction: CMP-N-acetylneuraminate + ganglioside GM1b (d18:1(4E)) <=> CMP + H+ + a ganglioside GD1alpha (d18:1(4E)) (rxn51466)
ganglioside GT1aalpha (d18:1(4E)) (cpd41044): formula C78H127N5O47R, charge -3; SMILES *C(=O)N[C@@H](CO[C@@H]1O[C@H](CO)[C@@H](O[C@@H]2O[C@H](CO)[C@H](O[C@@H]3O[C@H](CO[C@]4(C(=O)[O-])C[C@H](O)[C@@H](NC(C)=O)[C@H]([C@H](O)[C@H](O)CO)O4)[C@H](O)[C@H](O[C@@H]4O[C@H](CO)[C@H](O)[C@H](O[C@]5(C(=O)[O-])C[C@H](O)[C@@H](NC(C)=O)[C@H]([C@H](O)[C@H](O)CO)O5)[C@H]4O)[C@H]3NC(C)=O)[C@H](O[C@]3(C(=O)[O-])C[C@H](O)[C@@H](NC(C)=O)[C@H]([C@H](O)[C@H](O)CO)O3)[C@H]2O)[C@H](O)[C@H]1O)[C@H](O)/C=C/CCCCCCCCCCCCC; synonyms alpha-N-acetylneuraminosyl-(2->3)-beta-D-galactosyl-(1->3)-[alpha-N-acetylneuraminosyl-(2->6)]-N-acetyl-beta-D-galactosaminyl-(1->4)-[alpha-N-acetylneuraminosyl-(2->3)]-beta-D-galactosyl-(1->4)-beta-D-glucosyl-(1<->1')-N-acylsphingosine(3-); alpha-N-acetylneuraminosyl-(2->3)-beta-D-galactosyl-(1->3)-[alpha-N-acetylneuraminosyl-(2->6)]-N-acetyl-beta-D-galactosaminyl-(1->4)-[alpha-N-acetylneuraminosyl-(2->3)]-beta-D-galactosyl-(1->4)-beta-D-glucosylceramide(3-); ganglioside GT1a alpha(3-); ChEBI 78571; reaction: CMP-N-acetylneuraminate + GD1a <=> CMP + H+ + ganglioside GT1aalpha (d18:1(4E)) (rxn51467)
ganglioside GQ1b alpha (d18:1(4E)) (cpd41045): formula C89H143N6O55R, charge -4; SMILES *C(=O)N[C@@H](CO[C@@H]1O[C@H](CO)[C@@H](O[C@@H]2O[C@H](CO)[C@H](O[C@@H]3O[C@H](CO[C@]4(C(=O)[O-])C[C@H](O)[C@@H](NC(C)=O)[C@H]([C@H](O)[C@H](O)CO)O4)[C@H](O)[C@H](O[C@@H]4O[C@H](CO)[C@H](O)[C@H](O[C@]5(C(=O)[O-])C[C@H](O)[C@@H](NC(C)=O)[C@H]([C@H](O)[C@H](O)CO)O5)[C@H]4O)[C@H]3NC(C)=O)[C@H](O[C@]3(C(=O)[O-])C[C@H](O)[C@@H](NC(C)=O)[C@H]([C@H](O)[C@@H](CO)O[C@]4(C(=O)[O-])C[C@H](O)[C@@H](NC(C)=O)[C@H]([C@H](O)[C@H](O)CO)O4)O3)[C@H]2O)[C@H](O)[C@H]1O)[C@H](O)/C=C/CCCCCCCCCCCCC; synonyms alpha-N-acetylneuraminosyl-(2->3)-beta-D-galactosyl-(1->3)-[alpha-N-acetylneuraminosyl-(2->6)]-N-acetyl-beta-D-galactosaminyl-(1->4)-[alpha-N-acetylneuraminosyl-(2->8)-alpha-N-acetylneuraminosyl-(2->3)]-beta-D-galactosyl-(1->4)-beta-D-glucosyl-(1<->1')-N-acylsphingosine(4-); ganglioside GQ1b alpha(4-); ChEBI 78572; reaction: CMP-N-acetylneuraminate + GT1b <=> CMP + H+ + ganglioside GQ1b alpha (d18:1(4E)) (rxn51468)
3'-(L-selenocysteinyl)adenylyl group (cpd41046): formula C13H18N6O7PRSe, charge 0; SMILES *P(=O)([O-])OC[C@H]1O[C@@H](n2cnc3c(N)ncnc32)[C@H](O)[C@@H]1OC(=O)[C@@H]([NH3+])C[SeH]; ChEBI 78573
5alpha-pregnan-20beta-ol-3-one (cpd41047): formula C21H34O2, charge 0; SMILES C[C@@H](O)[C@H]1CC[C@H]2[C@@H]3CC[C@H]4CC(=O)CC[C@]4(C)[C@H]3CC[C@]12C; InChIKey DYVGYXXLXQESJE-XPLLOJBJSA-N; synonyms (5alpha,20R)-20-hydroxypregnan-3-one; (5alpha,20beta)-20-hydroxypregnan-3-one; Allopregnan-20beta-ol-3-one; ChEBI 78594; reaction: NAD + 5alpha-pregnan-20beta-ol-3-one <=> NADH + H+ + 5alpha-Pregnane-3,20-dione (rxn51473)
11beta,17alpha-dihydroxypregn-4-ene-3,20,21-trione (cpd41048): formula C21H28O5, charge 0; SMILES C[C@]12CCC(=O)C=C1CC[C@@H]1[C@@H]2[C@@H](O)C[C@@]2(C)[C@H]1CC[C@]2(O)C(=O)C=O; InChIKey JIELFMXLFHFDRT-VWUMJDOOSA-N; synonyms (11beta)-11,17-dihydroxy-3,20-dioxopregn-4-en-21-al; 11beta,17-dihydroxy-21-oxoprogesterone; 11beta,17alpha-dihydroxypregn-4-en-3,20-dione-21-al; 4-pregnen-11beta,17alpha-diol-3,20-dione-21-al; ChEBI 78595; reaction: NAD + Cortisol <=> NADH + H+ + 11beta,17alpha-dihydroxypregn-4-ene-3,20,21-trione (rxn51474)
17alpha-hydroxypregn-4-en-3,11,20-trione-21-al (cpd41049): formula C21H26O5, charge 0; SMILES C[C@]12CCC(=O)C=C1CC[C@@H]1[C@@H]2C(=O)C[C@@]2(C)[C@H]1CC[C@]2(O)C(=O)C=O; InChIKey DJLICGGNASJAQR-ZPOLXVRWSA-N; synonyms 17-hydroxy-3,11,20-trioxopregn-4-en-21-al; 4-pregnen-17alpha-ol-3,11,20-trione-21-al; ChEBI 78596; reaction: NAD + Cortisone <=> NADH + H+ + 17alpha-hydroxypregn-4-en-3,11,20-trione-21-al (rxn51475)
N-terminal N(alpha)-acetyl-L-amino-acid residue (cpd41050): formula C4H5NO2R2, charge 0; SMILES *C(=O)[C@H](*)NC(C)=O; synonyms N-terminal Nalpha-acetyl-L-amino-acid residue; a [protein] N-terminal Nalpha-acetyl-L-amino acid; an N-terminal Nalpha-acetyl-L-amino acyl-[protein]; an N-terminal Nalpha-acetylatedamino acid-[protein]; an Nalpha-acetylated [protein] N-terminal amino acid; MetaCyc N-terminal-N-alpha-acetyl-L-amino-acid; ChEBI 78598
(gamma-L-glutamyl) N-terminal alpha-amino-acid residue (cpd41051): formula C7H10N2O4R2, charge 0; SMILES *C(=O)[C@H](*)NC(=O)CC[C@H]([NH3+])C(=O)[O-]; ChEBI 78599
pregn-4-ene-3,11,20,21-tetraone (cpd41053): formula C21H26O4, charge 0; SMILES C[C@]12CC(=O)[C@H]3[C@@H](CC=C4CC(=O)CC[C@@]43C)[C@@H]1CC[C@@H]2C(=O)C=O; InChIKey LIGCOJUBVGECAV-KJQYFISQSA-N; synonyms 3,11,20-trioxopregn-4-en-21-al; 4-pregnen-3,11,20-trione-21-al; ChEBI 78601; reaction: NAD + 11-dehydrocorticosterone <=> NADH + H+ + pregn-4-ene-3,11,20,21-tetraone (rxn51476)
3beta-hydroxy-7-oxo-5beta-cholan-24-oate (cpd41054): formula C24H37O4, charge -1; SMILES C[C@H](CCC(=O)[O-])[C@H]1CC[C@H]2[C@@H]3C(=O)C[C@@H]4C[C@@H](O)CC[C@]4(C)[C@H]3CC[C@]12C; InChIKey DXOCDBGWDZAYRQ-QCXZXCEPSA-M; synonyms (3beta,5beta)-3-hydroxy-7-oxocholan-24-oate; ChEBI 78603; reaction: NAD + Isoursodeoxycholate <=> NADH + H+ + 3beta-hydroxy-7-oxo-5beta-cholan-24-oate (rxn51477)
gangliosideFuc-GM1 (d18:1(4E)) (cpd41055): formula C62H105N3O35R, charge -1; SMILES *C(=O)N[C@@H](CO[C@@H]1O[C@H](CO)[C@@H](O[C@@H]2O[C@H](CO)[C@H](O[C@@H]3O[C@H](CO)[C@H](O)[C@H](O[C@@H]4O[C@H](CO)[C@H](O)[C@H](O)[C@H]4O[C@@H]4O[C@@H](C)[C@@H](O)[C@@H](O)[C@@H]4O)[C@H]3NC(C)=O)[C@H](O[C@]3(C(=O)[O-])C[C@H](O)[C@@H](NC(C)=O)[C@H]([C@H](O)[C@H](O)CO)O3)[C@H]2O)[C@H](O)[C@H]1O)[C@H](O)/C=C/CCCCCCCCCCCCC; synonyms alpha-L-fucosyl-(1->2)-beta-D-galactosyl-(1->3)-N-acetyl-beta-D-galactosaminyl-(1->4)-[alpha-N-acetylneuraminosyl-(2->3)]-beta-D-galactosyl-(1->4)-beta-D-glucosyl-(1<->1')-ceramide(1-); fucosyl-GM1(1-); ChEBI 78607; reaction: GM1 + GDP-beta-L-fucose <=> GDP + H+ + gangliosideFuc-GM1 (d18:1(4E)) (rxn51480)
C-terminal L-Ala-L-Leu-L-valinamide-N-CH=CH-S residue (cpd41056): formula C16H28N4O3RS, charge 1; SMILES *[NH2+][C@H]1CS/C=C\NC(=O)[C@H](C(C)C)NC(=O)[C@H](CC(C)C)NC1=O; ChEBI 78613
N-hexadecanoyl-sphinganine-1-phosphocholine (cpd41057): formula C39H81N2O6P, charge 0; SMILES CCCCCCCCCCCCCCCC(=O)N[C@@H](COP(=O)([O-])OCC[N+](C)(C)C)[C@H](O)CCCCCCCCCCCCCCC; InChIKey QHZIGNLCLJPLCU-QPPIDDCLSA-N; synonyms (2S,3R)-2-(hexadecanoylamino)-3-hydroxyoctadecyl 2-(trimethylazaniumyl)ethyl phosphate; (2S,3R)-3-hydroxy-2-(palmitoylamino)octadecyl 2-(trimethylazaniumyl)ethyl phosphate; C16 dihydrosphingomyelin; N-(hexadecanoyl)-sphinganine-1-phosphocholine; N-hexadecanoyldihydroceramide-1-phosphocholine; N-palmitoyldihydroceramide-1-phosphocholine; N-palmitoylsphinganine-1-phosphocholine; SM(18:0/16:0); ChEBI 78647; reaction: C16 dihydroceramide + a 1,2-diacyl-sn-glycero-3-phosphocholine <=> a 1,2-diacyl-sn-glycerol + N-hexadecanoyl-sphinganine-1-phosphocholine (rxn51442)